Organism: Arabidopsis thaliana
Source: AraCyc PMN 17

Steps:
1. (3S)-2,3-epoxy-2,3-dihydrosqualene => lanosterol (EC 5.4.99.7)
   enzyme: lanosterol synthase, encoded by LAS1 (AT3G45130)

Genes (2): LAS1, LUP1

The pathway described above is: lanosterol biosynthesis

Identifier: PWY-6132
Pathway class: Sterol Biosynthesis
Linked pathways: (3S)-2,3-epoxy-2,3-dihydrosqualene -> epoxysqualene biosynthesis
References: PMID 16445886, 21526825, 16754609, 12519197, 14660793, 10802170, 17928701

Summary:
Supporting evidence for this pathway in Arabidopsis thaliana col: Enzyme(s) that catalyzes one or more of the key reactions in this pathway were predicted in Arabidopsis thaliana col. Summary from MetaCyc: Oxidosqualene cyclases (OSCs) are among the most conserved sterol bosynthetic enzymes at the sequence level, and homologues have been detected in all species capable of sterol synthesis. There are two main types of sterols-producing OSCs based on the end product of the cyclization: EC 5.4.99.7, which is found in animals, fungi, choanozoa, trypanosomatids, dinoflagellates, and some bacteria such as Methylococcus capsulatus; and EC 5.4.99.8, which is found in higher plants, red and green algae, amoebozoa, diatoms, euglenids, heterolobosea and some bacteria such as Stigmatella aurantiaca (see cycloartenol biosynthesis) [PMID 12519197, 24596261]. A rare third type is EC 5.4.99.47 [PMID 21526825]. The reaction catalyzed by OSCs is one of the most complicated biochemical reactions catalyzed by a single protein [PMID 16754609]. The key steps in the cyclization include: 1. Positioning of squalene 2,3-epoxide in a prefolded configuration within the active site. 2. Protonation of the epoxide group by a catalytic acid. 3. Ring formation, during which cation intermediates are stabilized by cation–π interactions with aromatic residues of the active site, followed by migration of the cation out to C20. 4. Skeletal rearrangement via hydride- and methyl-shifts (largely spontaneous) as the proton migrates back to a region of high π-electron density around the B/C rings. 5. Deprotonation by basic residues to quench the final protosteryl cation; the position of the deprotonation determines the OSC product (lanosterol versus cycloartenol). Lanosterol is produced in vertebrates and fungi as an intermediate in the synthesis of cholesterol and ergosterol, respectively. In addition, lanosterol has been found in several prokaryotes, including the Myxococcales species Stigmatella aurantiaca [PMID 12519197] and Nannocystis exedens, some aerobic methylotrophs such as Methylococcus capsulatus, the Planctomycete Gemmata obscuriglobus [PMID 14660793], and Methylosphaera hansonii [PMID 10802170]. A prokaryotic enzyme has been cloned from Methylococcus capsulatus and expressed in Escherichia coli, confirming activity [PMID 17928701]. The enzymatic reaction proceeded in a regio- and stereospecific fashion identical to those from eukaryotic species, implying that the bacterial gene may have been acquired from ancient eukaryotes (along with the gene encoding MONOMER-14485) through lateral gene transfer [PMID 17928701].
